# photosystem I subunit VI
KEGG ortholog K02695
Symbol: psaH

[Pathways]
  Photosynthesis (map00195)
  Metabolic pathways (map01100)

[Functional classification]
  KEGG Orthology (KO) > Brite Hierarchies > Protein families: metabolism > Photosynthesis proteins
  Photosynthesis proteins > Photosystem and electron transport system > Photosystem I (P700 chlorophyll a) [OT] > Other subunits in plants

[Genes in model organisms]
  Arabidopsis thaliana (thale cress): PSAH2, PSAH-1
  Oryza sativa japonica (Japanese rice): GOS5
